Coagulation factor VIIIa
KEGG compound C04001

Properties
- Sequence: (Light chain) EITRTTLQSD QEEIDYDDTI SVEMKKEDFD IYDEDENQSP RSFQKKTRHY FIAAVERLWD YGMSSSPHVL RNRAQSGSVP QFKKVVFQEF TDGSFTQPLY RGELNEHLGL LGPYIRAEVE DNIMVTFRNQ ASRPYSFYSS LISYEEDQRQ GAEPRKNFVK PNETKTYFWK VQHHMAPTKD EFDCKAWAYF SDVDLEKDVH SGLIGPLLVC HTNTLNPAHG RQVTVQEFAL FFTIFDETKS WYFTENMERN CRAPCNIQME DPTFKENYRF HAINGYIMDT LPGLVMAQDQ RIRWYLLSMG SNENIHSIHF SGHVFTVRKK EEYKMALYNL YPGVFETVEM LPSKAGIWRV ECLIGEHLHA GMSTLFLVYS NKCQTPLGMA SGHIRDFQIT ASGQYGQWAP KLARLHYSGS INAWSTKEPF SWIKVDLLAP MIIHGIKTQG ARQKFSSLYI SQFIIMYSLD GKKWQTYRGN STGTLMVFFG NVDSSGIKHN IFNPPIIARY IRLHPTHYSI RSTLRMELMG CDLNSCSMPL GMESKAISDA QITASSYFTN MFATWSPSKA RLHLQGRSNA WRPQVNNPKE WLQVDFQKTM KVTGVTTQGV KSLLTSMYVK EFLISSSQDG HQWTLFFQNG KVKVFQGNQD SFTPVVNSLD PPLLTRYLRI HPQSWVHQIA LRMEVLGCEA QDLY (Heavy chain) ATRRYYLGAV ELSWDYMQSD LGELPVDARF PPRVPKSFPF NTSVVYKKTL FVEFTDHLFN IAKPRPPWMG LLGPTIQAEV YDTVVITLKN MASHPVSLHA VGVSYWKASE GAEYDDQTSQ REKEDDKVFP GGSHTYVWQV LKENGPMASD PLCLTYSYLS HVDLVKDLNS GLIGALLVCR EGSLAKEKTQ TLHKFILLFA VFDEGKSWHS ETKNSLMQDR DAASARAWPK MHTVNGYVNR SLPGLIGCHR KSVYWHVIGM GTTPEVHSIF LEGHTFLVRN HRQASLEISP ITFLTAQTLL MDLGQFLLFC HISSHQHDGM EAYVKVDSCP EEPQLRMKNN EEAEDYDDDL TDSEMDVVRF DDDNSPSFIQ IRSVAKKHPK TWVHYIAAEE EDWDYAPLVL APDDRSYKSQ YLNNGPQRIG RKYKKVRFMA YTDETFKTRE AIQHESGILG PLLYGEVGDT LLIIFKNQAS RPYNIYPHGI TDVRPLYSRR LPKGVKHLKD FPILPGEIFK YKWTVTVEDG PTKSDPRCLT RYYSSFVNME RDLASGLIGP LLICYKESVD QRGNQIMSDK RNVILFSVFD ENRSWYLTEN IQRFLPNPAG VQLEDPEFQA SNIMHSINGY VFDSLQLSVC LHEVAYWYIL SIGAQTDFLS VFFSGYTFKH KMVYEDTLTL FPFSGETVFM SMENPGLWIL GCHNSDFRNR GMTALLKVSS CDKNTGDYYE DSYEDISAYL LSKNNAIEPR SFSQNSRHPS TRQKQFNATT IPENDIEKTD PWFAHRTPMP KIQNVSSSDL LMLLRQSPTP HGLSLSDLQE AKYETFSDDP SPGAIDSNNS LSEMTHFRPQ LHHSGDMVFT PESGLQLRLN EKLGTTAATE LKKLDFKVSS TSNNLISTIP SDNLAAGTDN TSSLGPPSMP VHYDSQLDTT LFGKKSSPLT ESGGPLSLSE ENNDSKLLES GLMNSQESSW GKNVSSTESG RLFKGKRAHG PALLTKDNAL FKVSISLLKT NKTSNNSATN RKTHIDGPSL LIENSPSVWQ NILESDTEFK KVTPLIHDRM LMDKNATALR LNHMSNKTTS SKNMEMVQQK KEGPIPPDAQ NPDMSFFKML FLPESARWIQ RTHGKNSLNS GQGPSPKQLV SLGPEKSVEG QNFLSEKNKV VVGKGEFTKD VGLKEMVFPS SRNLFLTNLD NLHENNTHNQ EKKIQEEIEK KETLIQENVV LPQIHTVTGT KNFMKNLFLL STRQNVEGSY DGAYAPVLQD FRSLNDSTNR TKKHTAHFSK KGEEENLEGL GNQTKQIVEK YACTTRISPN TSQQNFVTQR SKR
- Type: Peptide
- Organism: Homo sapiens

Pathways
- Complement and coagulation cascades (map04610)

Networks
- Coagulation cascade (nt06514)

Cross-references
- PubChem: 6714
